Organism: Pseudomonas aeruginosa PAO1
Location: Cytoplasmic
General function: oxidation-reduction process, valine metabolic process, pentose-phosphate shunt
Specific function: oxidoreductase activity, oxidoreductase activity, acting on the CH-OH group of donors, NAD or NADP as acceptor, coenzyme binding, 3-hydroxyisobutyrate dehydrogenase activity, NAD binding, phosphogluconate dehydrogenase (decarboxylating) activity

Gene Ontology:
Function: oxidoreductase activity; oxidoreductase activity, acting on the CH-OH group of donors, NAD or NADP as acceptor; coenzyme binding; 3-hydroxyisobutyrate dehydrogenase activity; NAD binding; phosphogluconate dehydrogenase (decarboxylating) activity
Process: oxidation-reduction process; valine metabolic process; pentose-phosphate shunt

Protein: probable 3-hydroxyisobutyrate dehydrogenase (PA1576)